N(3)-1,2-dicarboxyethyl-diaminobutanoate = (2S,3R)-diaminobutanoate + fumarate
Rhea reaction RHEA:81175

Left side:
- N(3)-1,2-dicarboxyethyl-diaminobutanoate [N3-1,2-dicarboxyethyl-diaminobutanoate]: CHEBI:229740; formula C8H12N2O6, charge -2; SMILES C[C@@H]([NH2+]C(CC(=O)[O-])C(=O)[O-])[C@H](N)C(=O)[O-]
Right side:
- (2S,3R)-diaminobutanoate [(2S,3R)-diazaniumylbutanoate zwitterion]: CHEBI:229741; formula C4H10N2O2, charge 0; SMILES C[C@@H]([NH3+])[C@H](N)C(=O)[O-]
- fumarate [fumarate(2−)]: CHEBI:29806; formula C4H2O4, charge -2; SMILES O=C([O-])/C=C/C(=O)[O-]
Reaction SMILES (left to right): C[C@@H]([NH2+]C(CC(=O)[O-])C(=O)[O-])[C@H](N)C(=O)[O-]>>C[C@@H]([NH3+])[C@H](N)C(=O)[O-].O=C([O-])/C=C/C(=O)[O-]
Status: approved, chemically balanced.
Cross-references: MetaCyc RXN-24620

Literature: PMID:38456538
